Regulation of glomerular filtration enabled by ckap4 Drer
Organism: Danio rerio
Type: Gene Ontology causal activity model

Activities:
1. activity of ckap4 [PMID 40493405]
   is causally upstream of or within regulation of glomerular filtration [PMID 40493405]

Gene products: ckap4